Possible Homo sapiens genes, matched automatically to the figure's text: ROR2, ROR1, RYK, DAAM1, RHOA, NLK, ATF2

Caption: Non-canonical Wnt pathway signaling encompasses two major branches: the Wnt/PCP (Planar Cell Polarity) pathway and the Wnt/Ca2+ pathway. Dvl/Dsh disheveled, DAAM1 Disheveled-associated activator of morphogenesis 1, JNK Jun N-terminal kinase, ROCK Rho-associated kinase, PLC phospholipase C, IP3 inositol triphosphate, Ca2+ calcium, cGMP 3’,5’-Cyclic guanosine monophosphate, NFAT nuclear factor of activated T cells, CaMKII Calcium-calmodulin (CaM)-dependent protein kinase II, TAK1 TGF-beta-activated kinase 1, NLK Nemo-like kinase, PKC protein kinase C, TCF/LEF T cell factor/lymphoid enhancer factor, CREB cAMP-response element binding protein. Image created with BioRender (https://biorender.com/)
Paper: Wnt signaling pathways in biology and disease: mechanisms and therapeutic advances. Chen Xue, et al. Signal Transduct Target Ther. 2025;10(NA). PMC11968978, F2
Pathway figure: Non-canonical Wnt pathway signaling encompasses two major branches: the Wnt/PCP (Planar Cell Polarity) pathway and the Wnt/Ca2+ pathway
